Retinol metabolism
Source: KEGG, through Pathway Commons. Organism: Homo sapiens.
Linked maps: Starch and sucrose metabolism
Genes (44): ADH1A, ADH1B, ADH1C, ADH4, ADH5, ADH6, ADH7, ALDH1A1, AWAT2, CYP1A1, CYP1A2, CYP26C1, CYP2A13, CYP3A43, CYP4A22, DHRS3, DHRS4, DHRS4L2, DHRS9, LRAT, PNPLA4, RDH11, RETSAT, RPE65, SDR16C5, UGT1A1, UGT1A10, UGT1A3, UGT1A4, UGT1A5, UGT1A6, UGT1A7, UGT1A8, UGT1A9, UGT2A1, UGT2A2, UGT2A3, UGT2B10, UGT2B11, UGT2B15, UGT2B17, UGT2B28, UGT2B4, UGT2B7
Small molecules (27): 1-O-all-trans-retinoyl-beta-glucuronic acid; 11-cis-retinal; 11-cis-retinol; 11-cis-retinyl palmitate; 2-acyl-sn-glycero-3-phosphocholine(1+); 5,6-epoxyretinoic acid; 9-cis-retinal; 9-cis-retinoic acid; 9-cis-retinol; Lecithin; Palmitoylphosphatidylcholine; UDP; UDP-alpha-D-glucuronic acid; acceptor; acyl-CoA; all-trans-13,14-dihydroretinol; all-trans-18-hydroxyretinoic acid; all-trans-4-hydroxyretinoic acid; all-trans-retinal; all-trans-retinoic acid; all-trans-retinol; all-trans-retinyl palmitate; coenzyme A; fatty acid; hexadecanoic acid; hydrogen donor; palmitoyl-CoA
Pathway Commons derived these pairs by rule from the database's reactions. Any PMIDs belong to those reactions, and may not test the pair.

Relations between its molecules:
- ADH1A catalyses a step that precedes the step catalysed by ALDH1A1 [PMID 9982, 224930, 270680, 427099, 1755855, 1889753 and 26 more]; AWAT2, LRAT, RETSAT.
- ADH1B catalyses a step that precedes the step catalysed by ALDH1A1 [PMID 9982, 224930, 270680, 427099, 1755855, 1985938 and 19 more]; AWAT2, LRAT, RETSAT.
- Each of ADH1C, ADH4 catalyses a step that precedes the step catalysed by ALDH1A1 [PMID 9982, 224930, 270680, 427099, 1755855, 1889753 and 30 more]; AWAT2, LRAT, RETSAT.
- ADH5 catalyses a step that precedes the step catalysed by ALDH1A1 [PMID 2296157, 6487654, 9823300, 11762128, 12071861, 12592711 and 2 more]; AWAT2, LRAT, RETSAT.
- Each of ADH6, ADH7 catalyses a step that precedes the step catalysed by ALDH1A1 [PMID 9982, 224930, 270680, 427099, 1755855, 1985938 and 15 more]; AWAT2, LRAT, RETSAT.
- ALDH1A1 catalyses a step that precedes the step catalysed by ADH1A, ADH1B, ADH1C, ADH4, ADH5, ADH6, ADH7, CYP1A2, CYP26C1, CYP2A13, CYP3A43, CYP4A22, DHRS3, DHRS4, DHRS4L2, DHRS9, RDH11, SDR16C5, UGT1A1, UGT1A10, UGT1A3, UGT1A4, UGT1A5, UGT1A6, UGT1A7, UGT1A8, UGT1A9, UGT2A1, UGT2A2, UGT2A3, UGT2B10, UGT2B11, UGT2B15, UGT2B17, UGT2B28, UGT2B4, UGT2B7; CYP1A1 [PMID 10874126, 27793605].
- AWAT2 catalyses a step that precedes the step catalysed by ADH1A, ADH1B, ADH1C, ADH4, ADH5, ADH6, ADH7, DHRS3, DHRS4, DHRS4L2, DHRS9, LRAT, RDH11, RETSAT, RPE65, SDR16C5; PNPLA4 [PMID 16106050, 16741517, 17603008, 19181555, 28096191].
- Each of DHRS3, DHRS4, DHRS4L2 catalyses a step that precedes the step catalysed by ALDH1A1, AWAT2, LRAT, RETSAT.
- Each of DHRS9, SDR16C5 catalyses a step that precedes the step catalysed by ALDH1A1 [PMID 1889753, 2935875, 3013304, 8493914, 9228021, 9677409 and 5 more]; AWAT2, LRAT, RETSAT.
- LRAT catalyses a step that precedes the step catalysed by AWAT2; PNPLA4 [PMID 1503811, 14596594, 15474300, 15955102]; RPE65 [PMID 9920938, 15186777, 15314061, 16828753, 18316031, 19049981 and 3 more].
- PNPLA4 catalyses a step that precedes the step catalysed by ADH1A, ADH1B, ADH1C, ADH4, ADH5, ADH6, ADH7, DHRS3, DHRS4, DHRS4L2, DHRS9, RETSAT, SDR16C5; AWAT2 [PMID 16106050, 16741517, 17603008, 19181555, 28096191]; LRAT [PMID 1503811, 14596594, 15474300, 15955102]; RDH11 [PMID 1503811, 12226107, 12372410, 12407145, 15258582, 15322982 and 1 more].
- RDH11 catalyses a step that precedes the step catalysed by ALDH1A1, AWAT2, RETSAT; LRAT [PMID 1503811, 12226107, 12372410, 12407145, 14596594, 15258582 and 2 more].
- RPE65 catalyses a step that precedes the step catalysed by AWAT2, CYP4A22, LRAT; RDH11 [PMID 10369264, 19049981, 20801113, 21493626].
- Each of Lecithin, Palmitoylphosphatidylcholine is consumed under control of LRAT.
- Each of coenzyme A, palmitoyl-CoA is consumed under control of AWAT2.
- all-trans-retinoic acid is consumed under control of ALDH1A1, CYP1A2, CYP2A13, CYP3A43, CYP4A22, UGT1A1, UGT1A10, UGT1A3, UGT1A4, UGT1A5, UGT1A6, UGT1A7, UGT1A8, UGT1A9, UGT2A1, UGT2A2, UGT2A3, UGT2B10, UGT2B11, UGT2B15, UGT2B17, UGT2B28, UGT2B4, UGT2B7; CYP1A1 [PMID 10874126]; CYP26C1 [PMID 9716180, 10823918, 11181079, 12711469, 14532297, 21529158 and 1 more].
- 11-cis-retinal is consumed under control of RDH11 [PMID 1503811, 12226107, 12372410, 15258582, 15322982].
- 11-cis-retinol is consumed under control of AWAT2 [PMID 16106050, 24799687, 28096191]; LRAT; RDH11 [PMID 1503811, 10369264, 12036956, 12226107, 12372410, 12407145 and 3 more].
- UDP-alpha-D-glucuronic acid is consumed under control of UGT1A1, UGT1A10, UGT1A3, UGT1A4, UGT1A5, UGT1A6, UGT1A7, UGT1A8, UGT1A9, UGT2A1, UGT2A2, UGT2A3, UGT2B10, UGT2B11, UGT2B15, UGT2B17, UGT2B28, UGT2B4, UGT2B7.
- all-trans-retinol is consumed under control of ADH1A, ADH1C, ADH4 [PMID 1889753, 2935875, 3013304, 9228021, 9677409, 10329026 and 2 more]; ADH1B, ADH5, ADH6, ADH7, DHRS3, DHRS4, DHRS4L2; AWAT2 [PMID 16106050, 28096191]; DHRS9 [PMID 1889753, 2935875, 3013304, 9228021, 9677409, 10329026 and 3 more]; LRAT [PMID 9920938, 11381255, 15314061, 16939223, 17011878, 18055821 and 2 more]; RDH11 [PMID 1503811, 12226107, 12372410, 12435598, 15258582, 15322982]; RETSAT [PMID 15358783, 19139408]; SDR16C5 [PMID 1889753, 2935875, 3013304, 9228021, 9677409, 10329026 and 4 more].
- hydrogen donor is consumed under control of RETSAT.
- all-trans-retinyl palmitate is consumed under control of AWAT2; PNPLA4 [PMID 16741517, 17603008, 19181555]; RPE65 [PMID 19049981, 21493626].
- all-trans-retinal is consumed under control of ADH1A, ADH1C, ADH4, ADH5, ADH6, ADH7, DHRS4L2; ADH1B [PMID 17279314]; ALDH1A1 [PMID 8493914, 10559215, 18805086, 23220587]; DHRS3, DHRS4 [PMID 9705317, 11245473, 12036956, 12226107, 12680773, 18039331 and 1 more]; DHRS9 [PMID 12618084]; RDH11 [PMID 9705317, 11245473, 12036956, 12226107, 12680773, 18039331 and 4 more]; SDR16C5 [PMID 18926804].
- acyl-CoA is consumed under control of AWAT2 [PMID 15671038, 16106050].
- 9-cis-retinol is consumed under control of DHRS3, DHRS4, DHRS4L2, DHRS9, RDH11.
- 9-cis-retinal is consumed under control of ALDH1A1, DHRS3, DHRS4, DHRS4L2, DHRS9, RDH11.
- Lecithin is used to produce 2-acyl-sn-glycero-3-phosphocholine(1+), all-trans-retinyl palmitate.
- coenzyme A is used to produce acyl-CoA, all-trans-retinol, palmitoyl-CoA.
- all-trans-retinoic acid is used to produce 1-O-all-trans-retinoyl-beta-glucuronic acid, 5,6-epoxyretinoic acid, UDP, all-trans-18-hydroxyretinoic acid, all-trans-retinal; all-trans-4-hydroxyretinoic acid [PMID 9716180, 10823918, 11181079, 12711469].
- palmitoyl-CoA is used to produce 11-cis-retinyl palmitate, all-trans-retinyl palmitate, coenzyme A.
- 11-cis-retinal is used to produce 11-cis-retinol [PMID 1503811, 7836368, 12226107, 12372410, 15258582, 15322982].
- 11-cis-retinol is used to produce 11-cis-retinyl palmitate, 2-acyl-sn-glycero-3-phosphocholine(1+), coenzyme A; 11-cis-retinal [PMID 1503811, 7836368, 10369264, 12226107, 12367507, 12372410 and 5 more].
- UDP-alpha-D-glucuronic acid is used to produce 1-O-all-trans-retinoyl-beta-glucuronic acid, UDP.
- all-trans-retinol is used to produce 2-acyl-sn-glycero-3-phosphocholine(1+), acceptor, coenzyme A; all-trans-retinyl palmitate [PMID 16106050, 28096191]; all-trans-retinal [PMID 1889753, 2935875, 3013304, 9228021, 9677409, 10329026 and 2 more]; all-trans-13,14-dihydroretinol [PMID 15358783, 19139408].
- hydrogen donor is used to produce acceptor [PMID 3107223, 3931955, 6406469, 9378846, 10027795, 11050152 and 4 more]; all-trans-13,14-dihydroretinol.
- all-trans-retinyl palmitate is used to produce acyl-CoA, fatty acid, palmitoyl-CoA; hexadecanoic acid [PMID 8017323, 10769148, 18639528, 19049981, 21493626, 21586336 and 1 more]; 11-cis-retinol [PMID 19049981, 21493626]; all-trans-retinol [PMID 8017323, 10769148, 16741517, 17603008, 18639528, 19181555 and 2 more].
- all-trans-retinal is used to produce all-trans-retinoic acid [PMID 8493914, 18805086, 23220587]; all-trans-retinol [PMID 9705317, 10753906, 11245473, 12036956, 12226107, 12680773 and 3 more].
- acyl-CoA is used to produce all-trans-retinyl palmitate, coenzyme A.
- 9-cis-retinol is used to produce 9-cis-retinal.
- 9-cis-retinal is used to produce 9-cis-retinoic acid [PMID 11007799]; 9-cis-retinol.
- Palmitoylphosphatidylcholine is used to produce 11-cis-retinyl palmitate, 2-acyl-sn-glycero-3-phosphocholine(1+).
- Each of ADH1A, ADH1C, ADH4 controls production of all-trans-retinol; all-trans-retinal [PMID 1889753, 2935875, 3013304, 9228021, 9677409, 10329026 and 2 more].
- Each of ADH1B, ADH5, ADH6, ADH7 controls production of all-trans-retinal, all-trans-retinol.
- ALDH1A1 controls production of all-trans-retinoic acid [PMID 8493914, 18805086, 23220587, 27793605]; 9-cis-retinoic acid, all-trans-retinal.
- AWAT2 controls production of acyl-CoA, all-trans-retinol, coenzyme A, palmitoyl-CoA; 11-cis-retinyl palmitate [PMID 16106050, 24799687, 28096191]; all-trans-retinyl palmitate [PMID 16106050, 28096191].
- Each of CYP1A1, CYP4A22 controls production of all-trans-18-hydroxyretinoic acid.
- CYP1A2 controls production of all-trans-4-hydroxyretinoic acid.
- CYP26C1 controls production of all-trans-4-hydroxyretinoic acid [PMID 9716180, 10823918, 11181079, 12711469, 14532297, 21529158 and 1 more]; all-trans-18-hydroxyretinoic acid.
- Each of CYP2A13, CYP3A43 controls production of 5,6-epoxyretinoic acid, all-trans-18-hydroxyretinoic acid, all-trans-4-hydroxyretinoic acid.
- Each of DHRS3, DHRS4 controls production of all-trans-retinol [PMID 9705317, 11245473, 12036956, 12226107, 12680773, 18039331 and 1 more]; 9-cis-retinal, 9-cis-retinol, all-trans-retinal.
- DHRS4L2 controls production of 9-cis-retinal, 9-cis-retinol, all-trans-retinal, all-trans-retinol.
- DHRS9 controls production of all-trans-retinol [PMID 12618084]; all-trans-retinal [PMID 1889753, 2935875, 3013304, 9228021, 9677409, 10329026 and 2 more]; 9-cis-retinal, 9-cis-retinol.
- LRAT controls production of 11-cis-retinyl palmitate; 2-acyl-sn-glycero-3-phosphocholine(1+) [PMID 9920938]; all-trans-retinyl palmitate [PMID 9920938, 15314061, 16939223, 21774515].
- PNPLA4 controls production of hexadecanoic acid; all-trans-retinol [PMID 16741517, 17603008, 19181555].
- RDH11 controls production of 11-cis-retinal [PMID 1503811, 10369264, 12036956, 12226107, 12372410, 12407145 and 3 more]; 11-cis-retinol [PMID 1503811, 12226107, 12372410, 15258582, 15322982]; all-trans-retinol [PMID 1503811, 9705317, 11245473, 12036956, 12226107, 12372410 and 9 more]; 9-cis-retinal, 9-cis-retinol, all-trans-retinal.
- RETSAT controls production of acceptor; all-trans-13,14-dihydroretinol [PMID 15358783, 19139408].
- RPE65 controls production of 11-cis-retinol [PMID 15186777, 19049981, 19490105, 21493626]; fatty acid [PMID 19490105].
- SDR16C5 controls production of all-trans-retinol; all-trans-retinal [PMID 1889753, 2935875, 3013304, 9228021, 9677409, 10329026 and 4 more].
- UGT1A1 controls production of UDP [PMID 1339448, 3082969, 4639028, 6654901, 6796486, 8027054 and 2 more]; 1-O-all-trans-retinoyl-beta-glucuronic acid [PMID 10702251].
- UGT1A10 controls production of UDP [PMID 18052085, 19545173, 27556486]; 1-O-all-trans-retinoyl-beta-glucuronic acid [PMID 1503811, 9295054, 14704335, 15117964].
- Each of UGT1A3, UGT1A9 controls production of UDP [PMID 8687483, 12433823, 14570768, 15135306, 16258079]; 1-O-all-trans-retinoyl-beta-glucuronic acid.
- UGT1A4 controls production of UDP [PMID 1339448, 3082969, 4639028, 6654901, 6796486, 8027054 and 5 more]; 1-O-all-trans-retinoyl-beta-glucuronic acid.
- Each of UGT1A5, UGT1A7, UGT1A8, UGT2A1, UGT2A2, UGT2A3, UGT2B10, UGT2B11, UGT2B15, UGT2B17, UGT2B28, UGT2B4, UGT2B7 controls production of UDP [PMID 8687483, 16258079]; 1-O-all-trans-retinoyl-beta-glucuronic acid.
- UGT1A6 controls production of UDP [PMID 3705620, 8687483, 16258079, 17482904]; 1-O-all-trans-retinoyl-beta-glucuronic acid.
- Lecithin reacts with all-trans-retinol.
- coenzyme A reacts with all-trans-retinyl palmitate.
- all-trans-retinoic acid reacts with UDP-alpha-D-glucuronic acid.
- palmitoyl-CoA reacts with 11-cis-retinol, all-trans-retinol.
- 11-cis-retinol reacts with Palmitoylphosphatidylcholine.
- all-trans-retinol reacts with acyl-CoA, hydrogen donor.